MNXR143226: Mannose inositol phosphorylceramide ceramide 1 26C phospholipase C

Reaction: Mannose inositol phosphorylceramide ceramide 1 26C (yeast specific) (MNXM12209) + 100 H2O (WATER) = 100 Ceramide 1 Sphinganinen C260 (MNXM2987) + 100 mannosylinositol-1-phosphate (MNXM61129)
Not balanced or not checked.

The same reaction in each source database:
- BiGG MIPC126PLC_SC (Mannose inositol phosphorylceramide ceramide 1 26C phospholipase C): H+ + Ceramide 1  Sphinganinen C260  C44H89NO3 + Mannose 1D myo Inositol 1 phosphate C12H21O14P1 = H2O H2O + 0.01 Mannose inositol phosphorylceramide  ceramide 1  26C   yeast specific C5600H10900N100O1600P100
